# NrdR regulon

Organism: Marinobacter aqueolei
Source: RegPrecise 3
Regulator type: Transcription factor
Regulation mode: repressor
Size: 4 genes in 2 operons
Method: comparative genomics reconstruction; positions are relative to the first gene's start codon

Regulated operons:
Operon nrdA-nrdB
  Sites: CGGCCCTATATAGTGA at -280 (score 3.7); CTACCATATATTGTGA at -248 (score 4.9)
  nrdA (Maqu_3857): Ribonucleotide reductase of class Ia (aerobic), alpha subunit (EC 1.17.4.1)
  nrdB (Maqu_3856): Ribonucleotide reductase of class Ia (aerobic), beta subunit (EC 1.17.4.1)
Operon nrdJa-nrdJa
  Sites: ACACTATATCCTGTTA at -284 (score 4.6); AGCCCATATATAGGGT at -252 (score 4.7); ACACCATATATAGTGA at -118 (score 5.4)
  nrdJa (Maqu_1085): Ribonucleotide reductase of class II (coenzyme B12-dependent) (EC 1.17.4.1)
  nrdJa (Maqu_1084): Ribonucleotide reductase of class II (coenzyme B12-dependent), alpha subunit (EC 1.17.4.1)

Biological process: Deoxyribonucleotide biosynthesis
Effector: Deoxyribonucleotides
Regulator family: NrdR
Regulator locus tag: Maqu_0842
Regulog: NrdR - Oceanospirillales/Alteromonadales
